Curated chemical-gene interactions, Comparative Toxicogenomics Database
Organism: Caenorhabditis elegans

Interactions in context:
- CLK-1 protein results in decreased susceptibility to the compound (PMID 20089839)
- EAT-3 protein results in decreased susceptibility to the compound (PMID 20089839)
- HAR-1 protein results in decreased susceptibility to the compound (PMID 20089839)
- ISP-1 protein results in decreased susceptibility to the compound (PMID 20089839)
- PKC-1 protein results in decreased susceptibility to the compound (PMID 20089839)
- SPG-7 protein results in decreased susceptibility to the compound (PMID 20089839)

Compound: hemiasterlin (MeSH C467070)
